Organism: Homo sapiens
Source: DIANA-TarBase

Experimentally supported targets (41):
- SASH1 (SAM and SH3 domain containing 1)
- ACTB (actin beta)
- ZFYVE9 (zinc finger FYVE-type containing 9)
- ATP6V1G1 (ATPase H+ transporting V1 subunit G1)
- PRKAA1 (protein kinase AMP-activated catalytic subunit alpha 1)
- ZNFX1 (zinc finger NFX1-type containing 1)
- DDI2 (DDI proteasomal shuttling factor 2)
- KLHL5 (kelch like family member 5)
- NCKAP1 (NCK associated protein 1)
- SERPINE1 (serpin family E member 1)
- XPO1 (exportin 1)
- STX16 (syntaxin 16)
- FAM168B (family with sequence similarity 168 member B)
- APOL6 (apolipoprotein L6)
- ZNF281 (zinc finger protein 281)
- HIVEP2 (HIVEP zinc finger 2)
- EIF5 (eukaryotic translation initiation factor 5)
- TP53BP1 (tumor protein p53 binding protein 1)
- HELZ (helicase with zinc finger)
- TWIST2 (twist family bHLH transcription factor 2)
- NCOA1 (nuclear receptor coactivator 1)
- ASPH (aspartate beta-hydroxylase)
- PTPRJ (protein tyrosine phosphatase receptor type J)
- SMG1 (SMG1 nonsense mediated mRNA decay associated PI3K related kinase)
- ACIN1 (apoptotic chromatin condensation inducer 1)
- SFPQ (splicing factor proline and glutamine rich)
- AHNAK (AHNAK nucleoprotein)
- DENND5A (DENN domain containing 5A)
- SSR3 (signal sequence receptor subunit 3)
- PDCL (phosducin like)
- PANK3 (pantothenate kinase 3)
- MAU2 (MAU2 sister chromatid cohesion factor)
- EIF5B (eukaryotic translation initiation factor 5B)
- CARS1 (cysteinyl-tRNA synthetase 1)
- EIF4G2 (eukaryotic translation initiation factor 4 gamma 2)
- PPP2R2A (protein phosphatase 2 regulatory subunit Balpha)
- CNBP (CCHC-type zinc finger nucleic acid binding protein)
- TOP1 (DNA topoisomerase I)
- PAM (peptidylglycine alpha-amidating monooxygenase)
- PDE4DIP (phosphodiesterase 4D interacting protein)
- KCTD10 (potassium channel tetramerization domain containing 10)

microRNA: hsa-miR-617
